Ortholog: anastral spindle 2
KEGG ortholog K16715
Symbol: ANA2

Functional classification:
  KEGG Orthology (KO) > Brite Hierarchies > Protein families: genetic information processing > Chromosome and associated proteins
  Chromosome and associated proteins > Eukaryotic type > Centrosome formation proteins > Centrosome duplication proteins > Centriole replication proteins

Genes in model organisms:
  Drosophila melanogaster (fruit fly): ana2

References:
  Stevens NR et al. Drosophila Ana2 is a conserved centriole duplication factor. J Cell Biol 188:313-23 (2010) PMID:20123993
